Causal activity model. Organism: Saccharomyces cerevisiae S288C.

1. tRNA uridine(34) acetyltransferase activity, enabled by ELP3 [sequence alignment: PMID 25151136]
   part of: tRNA wobble uridine modification [PMID 18755837]

Gene products: ELP3

Model: enabled by ELP3 Scer